Sodium-dependent phosphate transport protein 2B (gene SLC34A2, UniProt Q27960, BMDBP02290)

Organism: Bos taurus
Type: enzyme
General function: Inorganic ion transport and metabolism
Specific function: May be involved in actively transporting phosphate into cells via Na(+) cotransport in the renal brush border membrane. It may be the main phosphate transport protein in the intestinal brush border membrane. May have a role in the synthesis of surfactant in lungs' alveoli (By similarity).

Associated metabolites:
Sodium